EC 1.3.1.9: enoyl-[acyl-carrier-protein] reductase (NADH) (BRENDA) (part 12 of 14)

Protein in Bacillus subtilis: fabI (P54616) [Heath 2000]; studied in [Kim 2007]; fabI (P54616) (isoform FabI) [Kim 2011]
Natural substrates and products in Bacillus subtilis: key enzyme in type II fatty-acid synthases that catalyzes the last step in each elongation cycle [Heath 2000]
Substrates and products in Bacillus subtilis: (2E)-but-2-enoyl-[acyl carrier protein] + NADH + H+ -> butanoyl-[acyl-carrier protein] + NAD+ [Heath 2000]; crotonoyl-CoA + NADH + H+ -> butyryl-CoA + NAD+ [Heath 2000]; S-((2E)-oct-2-enoyl)-N-acetylcysteamine + NADH + H+ -> S-octanoyl-N-acetylcysteamine + NAD+ [Heath 2000]; acyl-[acyl-carrier protein] + NAD+ -> trans-2,3-dehydroacyl-[acyl-carrier protein] + NADH + H+ [Kim 2007]
Cofactors in Bacillus subtilis: NADH (FabI protein) [Heath 2000]; NADH (inactive with NADPH) [Heath 2000]; NADPH (YgaA protein) [Heath 2000]; NAD+ (dependent) [Kim 2007]
Inhibitors (-) in Bacillus subtilis: triclosan (a slow-binding inhibitor of bsFabI and formed a stable bsFabI-NAD+-triclosan ternary complex) [Heath 2000]; [5-chloro-2-(2,4-dichlorophenoxy)phenol] (50% inhibition at 0.016 mM, builds a stable complex with FabI and NAD+, but inhibition of YgaA is reversible) [Heath 2000]; (E)-N-(1,2-dimethyl-1-H-indol-3-ylmethyl)-N-methyl-3-(7-oxo-5,6,7,8-tetra hydro-1,8-naphthyridin-3-yl)acrylamide [Kim 2011]
IC50 in Bacillus subtilis: 0.016 mM for triclosan [Heath 2000]
KM in Bacillus subtilis: 0.007 mM for NADH [Heath 2000]
Specific activity in Bacillus subtilis: 0.14 µmol/min/mg (FabI protein) [Heath 2000]; 0.14 µmol/min/mg (spectrophotometric assay, S-((2E)-oct-2-enoyl)-N-acetylcysteamine as a substrate) [Heath 2000]; 0.18 µmol/min/mg (YgaA protein) [Heath 2000]; 2.3 µmol/min/mg (spectrophotometric assay, (2E)-but-2-enoyl-[acyl carrier protein] as a substrate) [Heath 2000]
Function in Bacillus subtilis: malfunction (physiological function of the enzyme is examined by knocking out the gene and determining the effect of the gene disruptions on cell growth and triclosan sensitivity, the gene is not essential) [Heath 2000]
Variants in Bacillus subtilis: the fabI knockout is as sensitive as the wild-type strain to the inhibitor triclosan [Heath 2000]
Temperature optimum in Bacillus subtilis: 25 °C (assay at) [Heath 2000]
Crystal structure in Bacillus subtilis: in complex with inhibiotrs triclosan and (E)-N-(1,2-dimethyl-1-H-indol-3-ylmethyl)-N-methyl-3-(7-oxo-5,6,7,8-tetra hydro-1,8-naphthyridin-3-yl)acrylamide, to 2.7 A and 1.3 A resolution, respectively [Kim 2011]
Cloning in Bacillus subtilis: expression in Escherichia coli [Heath 2000]
Purification in Bacillus subtilis: Ni2+ chelation chromatography [Heath 2000]; two enzymes: FabI and YgaA [Heath 2000]
Names used in Bacillus subtilis: bsFabI [Heath 2000]; enoyl-ACP reductase [Heath 2000]; enoyl-[acyl-carrier-protein] reductase [Heath 2000]; FabI [Heath 2000, Kim 2007, Kim 2011]; enoyl-ACP reductase III [Kim 2007]; NADH-ENR [Kim 2007]; trans-enoyl-[acyl-carrier-protein] reductase [Kim 2007]; enoyl-ACP reductase I [Kim 2011]

Protein in Francisella tularensis subsp. tularensis: fabI (Q5NGQ3) [Mehboob 2015, Demissie 2016]
Natural substrates and products in Francisella tularensis subsp. tularensis: an acyl-[acyl-carrier protein] + NAD+ -> a trans-2,3-dehydroacyl-[acyl-carrier protein] + NADH + H+ [Mehboob 2015]
Substrates and products in Francisella tularensis subsp. tularensis: crotonyl-CoA + NADH + H+ -> butyryl-CoA + NAD+ [Demissie 2016]
Cofactors in Francisella tularensis subsp. tularensis: NAD+ [Mehboob 2015]
Inhibitors (-) in Francisella tularensis subsp. tularensis: 1-[(2H-1,3-benzodioxol-5-yl)methyl]-5,6,7,8-tetrahydro-1H-naphtho[2,3-d]imidazole [Mehboob 2015]; 1-[(3,4-dichlorophenyl)methyl]-5,6-dimethyl-1H-benzimidazole [Mehboob 2015]; 1-[(3,4-dimethoxyphenyl)methyl]-5,6,7,8-tetrahydro-1H-naphtho[2,3-d]imidazole [Mehboob 2015]; 1-[(4-methoxy-3-methylphenyl)methyl]-1,5,6,7-tetrahydroindeno[5,6-d]imidazole [Mehboob 2015]; 1-[(4-methoxy-3-methylphenyl)methyl]-5,6,7,8-tetrahydro-1H-naphtho[2,3-d]imidazole [Mehboob 2015]; 1-[1-(3,4-dichlorophenyl)ethyl]-1,5,6,7-tetrahydroindeno[5,6-d]imidazole [Mehboob 2015]; 1-[1-(3,4-dichlorophenyl)ethyl]-5,6,7,8-tetrahydro-1H-naphtho[2,3-d]imidazole [Mehboob 2015]; 1-[1-(3,4-dichlorophenyl)ethyl]-5,6-dimethyl-1H-benzimidazole [Mehboob 2015]; 1-[1-(3,4-dichlorophenyl)ethyl]-5,7-dihydro-1H-furo[3,4-f]benzimidazole [Mehboob 2015]; 1-[1-(3,4-dichlorophenyl)ethyl]-6,6-dimethyl-1,5,6,7-tetrahydroindeno[5,6-d]imidazole [Mehboob 2015]; triclosan [Demissie 2016]
IC50 in Francisella tularensis subsp. tularensis: 0.000005 mM for 1-[(4-methoxy-3-methylphenyl)methyl]-1,5,6,7-tetrahydroindeno[5,6-d]imidazole (pH and temperature not specified in the publication) [Mehboob 2015]; 0.000014 mM for 1-[1-(3,4-dichlorophenyl)ethyl]-5,6,7,8-tetrahydro-1H-naphtho[2,3-d]imidazole (pH and temperature not specified in the publication) [Mehboob 2015]; 0.000018 mM for 1-[1-(3,4-dichlorophenyl)ethyl]-1,5,6,7-tetrahydroindeno[5,6-d]imidazole (pH and temperature not specified in the publication) [Mehboob 2015]; 0.00014 mM for 1-[(4-methoxy-3-methylphenyl)methyl]-5,6,7,8-tetrahydro-1H-naphtho[2,3-d]imidazole (pH and temperature not specified in the publication) [Mehboob 2015]; 0.00024 mM for 1-[1-(3,4-dichlorophenyl)ethyl]-6,6-dimethyl-1,5,6,7-tetrahydroindeno[5,6-d]imidazole (pH and temperature not specified in the publication) [Mehboob 2015]; 0.0003 mM for 1-[(3,4-dichlorophenyl)methyl]-5,6-dimethyl-1H-benzimidazole (pH and temperature not specified in the publication) [Mehboob 2015]; 0.00032 mM for 1-[(2H-1,3-benzodioxol-5-yl)methyl]-5,6,7,8-tetrahydro-1H-naphtho[2,3-d]imidazole (pH and temperature not specified in the publication) [Mehboob 2015]; 0.00089 mM for 1-[1-(3,4-dichlorophenyl)ethyl]-5,7-dihydro-1H-furo[3,4-f]benzimidazole (pH and temperature not specified in the publication) [Mehboob 2015]; 0.00136 mM for 1-[(3,4-dimethoxyphenyl)methyl]-5,6,7,8-tetrahydro-1H-naphtho[2,3-d]imidazole (pH and temperature not specified in the publication) [Mehboob 2015]; 0.0037 mM for 1-[1-(3,4-dichlorophenyl)ethyl]-5,6-dimethyl-1H-benzimidazole (pH and temperature not specified in the publication) [Mehboob 2015]
Variants in Francisella tularensis subsp. tularensis: A92V (no shift in melting temperature in presence of both triclosan and NADP+) [Demissie 2016]
Thermal stability in Francisella tularensis subsp. tularensis: 53.2 °C (wild-type, melting temperature in presence of both triclosan and NADP+. Neither triclosan nor NADP+ alone increases the Tm value) [Demissie 2016]; 60.2 °C (wild-type, melting temperature) [Demissie 2016]
Application in Francisella tularensis subsp. tularensis: analysis (development of a simple thermal shift assay, which does not use ACP-linked substrates, to determine the binding ability of triclosan to the enzyme's active site) [Demissie 2016]
Names used in Francisella tularensis subsp. tularensis: enoyl-ACP reductase [Mehboob 2015]; enoyl-acyl carrier protein reductase I [Mehboob 2015]; ENR [Mehboob 2015]; FabI [Mehboob 2015, Demissie 2016]

Protein in Burkholderia pseudomallei: fabI (Q3JQY0) [Liu 2011]
Substrates and products in Burkholderia pseudomallei: crotonyl-CoA + NADH + H+ -> butyryl-CoA + NAD+ [Liu 2011]; crotonyl-[acyl-carrier-protein] + NADH + H+ -> butyryl-[acyl-carrier-protein] + NAD+ [Liu 2011]; catalyzes the NADH-dependent reduction of 2-trans-dodecenoyl-CoA via a sequential Bi Bi mechanism [Liu 2011]; trans-2-decenoyl-CoA + NADH + H+ -> decanoyl-CoA + NAD+ [Liu 2011]; trans-2-dodecenoyl-CoA + NADH + H+ -> dodecanoyl-CoA + NAD+ [Liu 2011]; trans-2-octenoyl-CoA + NADH + H+ -> octanoyl-CoA + NAD+ [Liu 2011]
Inhibitors (-) in Burkholderia pseudomallei: 2-phenoxy-5-propylphenol (minimal inhibitory concentration for Burkholderia pseudomallei growth above 250 mg/l) [Liu 2011]; 5-ethyl-2-phenoxyphenol (minimal inhibitory concentration for Burkholderia pseudomallei growth 70 mg/l) [Liu 2011]; 5-pentyl-2-phenoxyphenol (minimal inhibitory concentration for Burkholderia pseudomallei growth above 250 mg/l) [Liu 2011]; triclosan (minimal inhibitory concentration for Burkholderia pseudomallei growth 30 mg/l) [Liu 2011]
IC50 in Burkholderia pseudomallei: 0.00000051 mM for 5-ethyl-2-phenoxyphenol (pH 6.8, 25°C) [Liu 2011]; 0.0000013 mM for 2-phenoxy-5-propylphenol (pH 6.8, 25°C) [Liu 2011]; 0.00000157 mM for triclosan (pH 6.8, 25°C) [Liu 2011]; 0.0000018 mM for 5-pentyl-2-phenoxyphenol (pH 6.8, 25°C) [Liu 2011]
KM in Burkholderia pseudomallei: 0.0017 mM for trans-2-dodecenoyl-CoA (pH 6.8, 25°C) [Liu 2011]; 0.0056 mM for trans-2-decenoyl-CoA (pH 6.8, 25°C) [Liu 2011]; 0.027 mM for crotonyl-[acyl-carrier-protein] (pH 6.8, 25°C) [Liu 2011]; 0.16 mM for trans-2-octenoyl-CoA (pH 6.8, 25°C) [Liu 2011]; 0.188 mM for crotonyl-CoA (pH 6.8, 25°C) [Liu 2011]
kcat in Burkholderia pseudomallei: 3.6 s-1 for crotonyl-CoA (pH 6.8, 25°C) [Liu 2011]; 4 s-1 for crotonyl-[acyl-carrier-protein] (pH 6.8, 25°C) [Liu 2011]; 5.6 s-1 for trans-2-decenoyl-CoA (pH 6.8, 25°C) [Liu 2011]; 8.4 s-1 for trans-2-dodecenoyl-CoA (pH 6.8, 25°C) [Liu 2011]; 28.3 s-1 for trans-2-octenoyl-CoA (pH 6.8, 25°C) [Liu 2011]
kcat/KM in Burkholderia pseudomallei: 20 mM-1 s-1 for crotonyl-CoA (pH 6.8, 25°C) [Liu 2011]; 150 mM-1 s-1 for crotonyl-[acyl-carrier-protein] (pH 6.8, 25°C) [Liu 2011]; 183 mM-1 s-1 for trans-2-octenoyl-CoA (pH 6.8, 25°C) [Liu 2011]; 1000 mM-1 s-1 for trans-2-decenoyl-CoA (pH 6.8, 25°C) [Liu 2011]; 5000 mM-1 s-1 for trans-2-dodecenoyl-CoA (pH 6.8, 25°C) [Liu 2011]
Cloning in Burkholderia pseudomallei: expression in Escherichia coli [Liu 2011]
Names used in Burkholderia pseudomallei: FabI-1 [Liu 2011]

Protein in Pseudomonas aeruginosa: studied in [Hoang 1999, Huang 2016]; fabV (Q9HZP8) [Zhu 2010]; fabI (Q9ZFE4) [Lee 2015]
Natural substrates and products in Pseudomonas aeruginosa: an acyl-[acyl-carrier protein] + NAD+ -> a trans-2,3-dehydroacyl-[acyl-carrier protein] + NADH + H+ [Lee 2015]
Substrates and products in Pseudomonas aeruginosa: crotonyl-CoA + NADH -> butyryl-CoA + NAD+ [Hoang 1999]; crotonyl-[acyl-carrier protein] + NADH -> butyryl-[acyl-carrier protein] + NAD+ (activity is 5.9fold higher than with crotonyl-CoA) [Hoang 1999]; crotonyl-[acyl-carrier protein] + NADH + H+ -> butyryl-[acyl-carrier protein] + NAD+ [Zhu 2010]; trans-2-decenoyl-[acyl-carrier protein] + NADH + H+ -> decanoyl-[acyl-carrier protein] + NAD+ [Zhu 2010]; crotonyl-CoA + NADH + H+ -> butyryl-CoA + NAD+ [Lee 2015]; trans-2-decenoyl-[acyl-carrier protein] + NADH + H+ -> ? [Huang 2016]
Cofactors in Pseudomonas aeruginosa: no activity with NADPH [Hoang 1999]; NADH (dependent on) [Hoang 1999]; NAD+ [Lee 2015]; NADH [Lee 2015, Huang 2016]
Inhibitors (-) in Pseudomonas aeruginosa: triclosan [Hoang 1999]; not inhibited by triclosan [Huang 2016]
KM in Pseudomonas aeruginosa: 0.691 mM for crotonyl-[acyl-carrier protein] (pH 7.0, temperature not specified in the publication) [Zhu 2010]; 0.704 mM for trans-2-decenoyl-[acyl-carrier protein] (pH 7.0, temperature not specified in the publication) [Zhu 2010]
Function in Pseudomonas aeruginosa: physiological function (isoform FabV confers triclosan resistance on Pseudomonas aeruginosa. Upon deletion of the fabV gene, the mutant strain becomes more than 2000fold more sensitive to triclosan than the wild-type strain. Enzyme functionally replaces Escherichia coli fabI in vivo and renders Escherichia coli resistant to triclosan) [Zhu 2010]
Variants in Pseudomonas aeruginosa: G95V (mutant enzyme retains normal activity with enoyl-[acyl-carrier-protein], but is highly resistant to triclosan) [Hoang 1999]
Subunits in Pseudomonas aeruginosa: homotetramer (x-ray crystallography) [Lee 2015]
Crystal structure in Pseudomonas aeruginosa: apoenzyme and in complex with NAD+ and triclosan, hanging drop vapor diffusion method, using 0.1 M sodium malonate pH 5.0, 10% (w/v) polyethylene glycol 3350 [Lee 2015]
Cloning in Pseudomonas aeruginosa: expression in Escherichia coli [Zhu 2010]; expressed in Escherichia coli BL21(DE3) cells [Lee 2015]
Purification in Pseudomonas aeruginosa: polyhistidine-tagged recombinant wild-type protein and mutant enzyme G95V [Hoang 1999]
Names used in Pseudomonas aeruginosa: enoyl-ACP reductase [Hoang 1999, Lee 2015, Huang 2016]; enoyl-acyl carrier protein reductase [Hoang 1999, Lee 2015]; FabI [Hoang 1999, Lee 2015]; FabV [Zhu 2010, Huang 2016]; PA2950 [Zhu 2010]; ENR [Lee 2015]

Protein in Mycobacterium avium: studied in [Pflegr 2021]
Cofactors in Mycobacterium avium: NADH [Pflegr 2021]
Inhibitors (-) in Mycobacterium avium: (E)-2-(2-ionicotinoylhydrazineylidene)-N-(3,4,5-trichlorophenyl)propanamide [Pflegr 2021]; (E)-2-(2-isonicotinoylhydrazineylidene)-N-[3-(trifluoromethoxy)phenyl]propanamide [Pflegr 2021]; (E)-2-(2-isonicotinoylhydrazineylidene)-N-[3-(trifluoromethyl)phenyl]propanamide [Pflegr 2021]; (E)-2-(2-isonicotinoylhydrazineylidene)-N-[4-(perfluorooctyl)phenyl]propanamide [Pflegr 2021]; (E)-2-(2-isonicotinoylhydrazineylidene)-N-[4-(trifluoromethoxy)phenyl]propanamide [Pflegr 2021]; (E)-2-(2-isonicotinoylhydrazineylidene)-N-[4-(trifluoromethyl)phenyl]propanamide [Pflegr 2021]; (E)-2-(2-isonicotinoylhydrazineylidene)-N-{4-[(trifluoromethyl)thio]phenyl}propanamide [Pflegr 2021]; (E)-2-(2-isonicotinoylhydrazineylidene)propanoic acid [Pflegr 2021]; (E)-N-(3,4-dichlorophenyl)-2-(2-isonicotinoylhydrazineylidene)propanamide [Pflegr 2021]; (E)-N-(3,4-difluorophenyl)-2-(2-isonicotinoylhydrazineylidene)propanamide [Pflegr 2021]; (E)-N-(3,5-dichlorophenyl)-2-(2-isonicotinoylhydrazineylidene)propanamide [Pflegr 2021]; (E)-N-(3-bromophenyl)-2-(2-isonicotinoylhydrazineylidene)propanamide [Pflegr 2021]; (E)-N-(3-chlorophenyl)-2-(2-isonicotinoylhydrazineylidene)propanamide [Pflegr 2021]; (E)-N-(3-fluorophenyl)-2-(2-isonicotinoylhydrazineylidene)propanamide [Pflegr 2021]; (E)-N-(3-iodophenyl)-2-(2-isonicotinoylhydrazineylidene)propanamide [Pflegr 2021]; (E)-N-(4-bromophenyl)-2-(2-isonicotinoylhydrazineylidene)propanamide [Pflegr 2021]; (E)-N-(4-chlorophenyl)-2-(2-isonicotinoylhydrazineylidene)propanamide [Pflegr 2021]; (E)-N-(4-fluorophenyl)-2-(2-isonicotinoylhydrazineylidene)propanamide [Pflegr 2021]; (E)-N-(4-iodophenyl)-2-(2-isonicotinoylhydrazineylidene)propanamide [Pflegr 2021]; (E)-N-[3,5-bis(trifluoromethyl)phenyl]-2-(2-isonicotinoylhydrazineylidene)propanamide [Pflegr 2021]; (E)-N-[4-(difluoromethoxy)phenyl]-2-(2-isonicotinoylhydrazineylidene)propanamide [Pflegr 2021]; isoniazid [Pflegr 2021]; the enzyme is resistant to isoniazid, ansamycines, ofloxacin, and ethambutol [Pflegr 2021]
Names used in Mycobacterium avium: InhA [Pflegr 2021]

Protein in Mycobacterium kansasii: studied in [Pflegr 2021]
Cofactors in Mycobacterium kansasii: NADH [Pflegr 2021]
Inhibitors (-) in Mycobacterium kansasii: (E)-2-(2-ionicotinoylhydrazineylidene)-N-(3,4,5-trichlorophenyl)propanamide [Pflegr 2021]; (E)-2-(2-isonicotinoylhydrazineylidene)-N-[3-(trifluoromethoxy)phenyl]propanamide [Pflegr 2021]; (E)-2-(2-isonicotinoylhydrazineylidene)-N-[3-(trifluoromethyl)phenyl]propanamide [Pflegr 2021]; (E)-2-(2-isonicotinoylhydrazineylidene)-N-[4-(perfluorooctyl)phenyl]propanamide [Pflegr 2021]; (E)-2-(2-isonicotinoylhydrazineylidene)-N-[4-(trifluoromethoxy)phenyl]propanamide [Pflegr 2021]; (E)-2-(2-isonicotinoylhydrazineylidene)-N-[4-(trifluoromethyl)phenyl]propanamide [Pflegr 2021]; (E)-2-(2-isonicotinoylhydrazineylidene)-N-{4-[(trifluoromethyl)thio]phenyl}propanamide [Pflegr 2021]; (E)-2-(2-isonicotinoylhydrazineylidene)propanoic acid [Pflegr 2021]; (E)-N-(3,4-dichlorophenyl)-2-(2-isonicotinoylhydrazineylidene)propanamide [Pflegr 2021]; (E)-N-(3,4-difluorophenyl)-2-(2-isonicotinoylhydrazineylidene)propanamide [Pflegr 2021]; (E)-N-(3,5-dichlorophenyl)-2-(2-isonicotinoylhydrazineylidene)propanamide [Pflegr 2021]; (E)-N-(3-bromophenyl)-2-(2-isonicotinoylhydrazineylidene)propanamide [Pflegr 2021]; (E)-N-(3-chlorophenyl)-2-(2-isonicotinoylhydrazineylidene)propanamide [Pflegr 2021]; (E)-N-(3-fluorophenyl)-2-(2-isonicotinoylhydrazineylidene)propanamide [Pflegr 2021]; (E)-N-(3-iodophenyl)-2-(2-isonicotinoylhydrazineylidene)propanamide [Pflegr 2021]; (E)-N-(4-bromophenyl)-2-(2-isonicotinoylhydrazineylidene)propanamide [Pflegr 2021]; (E)-N-(4-chlorophenyl)-2-(2-isonicotinoylhydrazineylidene)propanamide [Pflegr 2021]; (E)-N-(4-fluorophenyl)-2-(2-isonicotinoylhydrazineylidene)propanamide [Pflegr 2021]; (E)-N-(4-iodophenyl)-2-(2-isonicotinoylhydrazineylidene)propanamide [Pflegr 2021]; (E)-N-[3,5-bis(trifluoromethyl)phenyl]-2-(2-isonicotinoylhydrazineylidene)propanamide [Pflegr 2021]; (E)-N-[4-(difluoromethoxy)phenyl]-2-(2-isonicotinoylhydrazineylidene)propanamide [Pflegr 2021]; 2-[2-[4-(1H-pyrrol-1-yl)benzoyl]hydrazineylidene]-N-(4-fluorophenyl)propanamide [Pflegr 2021]; isoniazid [Pflegr 2021]
Names used in Mycobacterium kansasii: InhA [Pflegr 2021]

Protein in Eimeria tenella: ER (A3R4P1) [Cai 2007]; studied in [Lu 2007]
Substrates and products in Eimeria tenella: crotonyl-CoA + NADH + H+ -> butyryl-CoA + NAD+ [Cai 2007, Lu 2007]; dodecenoyl-CoA + NADH + H+ -> dodecanoyl-CoA + NAD+ [Cai 2007]; the recombinant ENR expressed in bacteria is only able to oxidize NADH, but unable to transfer the electron to enoyl-CoA, possibly due to the inappropriate folding of ENR expressed in bacteria [Cai 2007]; trans-2-enoyl-ACP + NADH + H+ -> acyl-ACP + NAD+ [Lu 2007]
Cofactors in Eimeria tenella: NADH [Cai 2007, Lu 2007]
Inhibitors (-) in Eimeria tenella: crotonoyl-CoA (the addition of short-chain crotonoyl-CoA actually inhibits the oxidation of NADH by recombinant ENR in a dose-dependent manner) [Cai 2007]; triclosan [Cai 2007]; triclosan (potent inhibitor) [Lu 2007]
IC50 in Eimeria tenella: 0.00145 mM for triclosan (recombinant enzyme, in 0.1 mM Tris-HCl buffer (pH 7.2)) [Cai 2007]; 0.00006 mM for triclosan [Lu 2007]
KM in Eimeria tenella: 0.08832 mM for NADH (recombinant enzyme, in the absence of enoyl-CoA as scosubstrate, in 0.1 mM Tris-HCl buffer (pH 7.2)) [Cai 2007]; 0.04 mM for crotonyl-CoA (in 100 mM sodium phosphate (pH 7.5)) [Lu 2007]; 0.06 mM for NADH (in 100 mM sodium phosphate (pH 7.5)) [Lu 2007]
Subunits in Eimeria tenella: tetramer (native PAGE) [Lu 2007]
Molecular weight in Eimeria tenella: 35000 Da (SDS-PAGE) [Lu 2007]
Cloning in Eimeria tenella: expressed in Escherichia coli [Cai 2007]; expressed in Escherichia coli BL21-Star(DE3) cells [Lu 2007]
Purification in Eimeria tenella: amylose-resin-based affinity chromatography [Cai 2007]; HiTrap metal chelating column chromatography, HiTrap SP FastFlow column chromatography, and amylose column chromatography [Lu 2007]
Names used in Eimeria tenella: enoyl reductase (the enzyme is involved in Type II fatty acid synthesis) [Cai 2007]; ENR [Cai 2007, Lu 2007]; NADH-dependent enoyl reductase [Lu 2007]

Protein in Carthamus tinctorius: safflower [Shimakata 1982b]
Substrates and products in Carthamus tinctorius: 2-decenoyl-[acyl-carrier protein] + NADH -> decanoyl-[acyl-carrier protein] + NAD+ [Shimakata 1982b]; crotonyl-CoA + NADH -> butyryl-CoA + NAD+ (only reductase I) [Shimakata 1982b]; crotonyl-CoA + NADPH + H+ -> butyryl-CoA + NADP+ [Shimakata 1982b]; crotonyl-[acyl-carrier protein] + NADH -> butyryl-[acyl-carrier protein] + NAD+ [Shimakata 1982b]; enoyl [acyl-carrier-protein] I uses NADH, whereas enoyl [acyl-carrier-protein] II uses NADPH [Shimakata 1982b]; trans-2-decenoyl-[acyl-carrier protein] + NADH -> decanoyl-[acyl-carrier protein] + NAD+ [Shimakata 1982b]
Cofactors in Carthamus tinctorius: NADH (reductase I) [Shimakata 1982b]; NADPH (reductase II) [Shimakata 1982b]
KM in Carthamus tinctorius: 0.0014-0.0017 mM for crotonyl-[acyl-carrier protein] (reductase I) [Shimakata 1982b]; 0.003 mM for NADPH (reductase II) [Shimakata 1982b]; 0.0059 mM for NADH (reductase I) [Shimakata 1982b]; 0.007 mM for trans-2-decenoyl-[acyl-carrier protein] [Shimakata 1982b]; 0.007 mM for 2-decenoyl-[acyl-carrier protein] (reductase I) [Shimakata 1982b]; 0.014 mM for 2-decenoyl-[acyl-carrier protein] (reductase I) [Shimakata 1982b]; 0.667 mM for crotonyl-CoA (reductase I) [Shimakata 1982b]
Specific activity in Carthamus tinctorius: 0.00608 µmol/min/mg (reductase II) [Shimakata 1982b]; 0.0153 µmol/min/mg (reductase I) [Shimakata 1982b]
Source tissue in Carthamus tinctorius: seed [Shimakata 1982b]
Molecular weight in Carthamus tinctorius: 83000 Da (gel filtration) [Shimakata 1982b]
Temperature optimum in Carthamus tinctorius: 6.5 °C (reductase I) [Shimakata 1982b]; 7.1 °C (reductase II) [Shimakata 1982b]
Purification in Carthamus tinctorius: two different forms I and II [Shimakata 1982b]

Protein in Cereibacter sphaeroides: studied in [Lee 2002b]
Substrates and products in Cereibacter sphaeroides: trans-but-2-enoyl-[acyl-carrier protein] + NADH -> butanoyl-[acyl-carrier protein] + NAD+ [Lee 2002b]
Cofactors in Cereibacter sphaeroides: NADH [Lee 2002b]
Inhibitors (-) in Cereibacter sphaeroides: diazaborine (0.019 mM, 50% inhibition of wild-type FabI1, 0.25 mM, 50% inhibition of P155Q mutant FabI1) [Lee 2002b]; triclosan (0.01 mM, 50% inhibition of wild-type FabI1, 0.15 mM, 50% inhibition of P155Q mutant FabI1) [Lee 2002b]
Ki in Cereibacter sphaeroides: 0.002 mM for triclosane (30°C, pH 6.5) [Lee 2002b]; 0.008 mM for triclosane (30°C, pH 6.5, G95S mutant) [Lee 2002b]; 0.0084 mM for diazaborine (30°C, pH 6.5) [Lee 2002b]; 0.03 mM for diazaborine (30°C, pH 6.5, G95S mutant) [Lee 2002b]; 0.18 mM for triclosane (30°C, pH 6.5, P155Q mutant) [Lee 2002b]; 0.29 mM for diazaborine (30°C, pH 6.5, P155Q mutant) [Lee 2002b]
KM in Cereibacter sphaeroides: 0.021 mM for NADH (30°C, pH 6.5) [Lee 2002b]; 1.6 mM for trans-but-2-enoyl-[acyl-carrier protein] (30°C, pH 6.5) [Lee 2002b]
kcat in Cereibacter sphaeroides: 0.48 s-1 for trans-but-2-enoyl-[acyl-carrier protein] (30°C, pH 6.5, G95S mutant) [Lee 2002b]; 0.65 s-1 for trans-but-2-enoyl-[acyl-carrier protein] (30°C, pH 6.5) [Lee 2002b]; 1 s-1 for trans-but-2-enoyl-[acyl-carrier protein] (30°C, pH 6.5, P155Q mutant) [Lee 2002b]
Variants in Cereibacter sphaeroides: G95S (marginal increase in resistance to diazaborine) [Lee 2002b]; P155Q (strong increase in resistance to diazaborine) [Lee 2002b]
Cloning in Cereibacter sphaeroides: expression in Escherichia coli [Lee 2002b]
Purification in Cereibacter sphaeroides: recombinant FabI1 [Lee 2002b]
Names used in Cereibacter sphaeroides: enoyl-acyl carrier protein reductase [Lee 2002b]; FabI1 [Lee 2002b]

Protein in Xanthomonas oryzae: fabV (Q2P9J6) [Li 2011]
Substrates and products in Xanthomonas oryzae: crotonyl-CoA + NADH + H+ -> butyryl-CoA + NAD+ [Li 2011]
Cofactors in Xanthomonas oryzae: NADH [Li 2011]
KM in Xanthomonas oryzae: 0.0187 mM for NADH (pH 7.5, 25°C) [Li 2011]; 0.293 mM for crotonyl-CoA (pH 7.5, 25°C) [Li 2011]
kcat in Xanthomonas oryzae: 22.25 s-1 for crotonyl-CoA (pH 7.5, 25°C) [Li 2011]
kcat/KM in Xanthomonas oryzae: 75 mM-1 s-1 for crotonyl-CoA (pH 7.5, 25°C) [Li 2011]
Variants in Xanthomonas oryzae: D111A (inactive) [Li 2011]; F113A (restores fatty acid synthesis in an Escherichia coli fabI mutant strain to wild-type level) [Li 2011]; K245A (inactive) [Li 2011]; K245R (inactive) [Li 2011]; S50A (restores fatty acid synthesis in an Escherichia coli fabI mutant strain to wild-type level) [Li 2011]; T276A (restores fatty acid synthesis in an Escherichia coli fabI mutant strain to wild-type level) [Li 2011]; V246A (restores fatty acid synthesis in an Escherichia coli fabI mutant strain to wild-type level) [Li 2011]; Y226F (restores fatty acid synthesis in an Escherichia coli fabI mutant strain to wild-type level) [Li 2011]; Y236A (inactive) [Li 2011]; Y236F (inactive) [Li 2011]; Y53A (partly restores fatty acid synthesis in an Escherichia coli fabI mutant strain) [Li 2011]; Y53F (restores fatty acid synthesis in an Escherichia coli fabI mutant strain to wild-type level) [Li 2011]
Crystal structure in Xanthomonas oryzae: to 1.6 A resolution, space group P212121. The model consists of one monomer in the asymmetric unit which is composed of 13 alpha-helices and 11 beta-strands, representing a canonical Rossmann fold architecture. In addition to the conserved residues Y236 and K245 in the Y-X8-K motif, Y53, D111 and Y226 are key residues implicated in the reductase activity, and F113 and T276 are also important for enzyme function [Li 2011]
Names used in Xanthomonas oryzae: FabV [Li 2011]

Protein in Mycolicibacterium smegmatis: inhA (P42829) [Parikh 2000]
Substrates and products in Mycolicibacterium smegmatis: trans-2-dodecenoyl-CoA + NADH + H+ -> dodecanoyl-CoA + NAD+ [Parikh 2000]; trans-2-hexadecenoyl-CoA + NADH + H+ -> hexadecanoyl-CoA + NAD+ [Parikh 2000]
Inhibitors (-) in Mycolicibacterium smegmatis: isoniazid [Parikh 2000]; triclosan [Parikh 2000]
Ki in Mycolicibacterium smegmatis: 0.0044 mM for triclosan (mutant enzyme M161V, pH 6.8, 25°C) [Parikh 2000]
KM in Mycolicibacterium smegmatis: 0.01 mM for trans-2-hexadecenoyl-CoA (pH 6.8, 25°C, mutant enzyme M161V) [Parikh 2000]; 0.072 mM for trans-2-dodecenoyl-CoA (pH 6.8, 25°C, mutant enzyme A124V) [Parikh 2000]; 0.142 mM for NADH (pH 6.8, 25°C, mutant enzyme A124V) [Parikh 2000]; 0.332 mM for trans-2-hexadecenoyl-CoA (pH 6.8, 25°C, mutant enzyme M161V) [Parikh 2000]
kcat in Mycolicibacterium smegmatis: 11.7 s-1 for trans-2-hexadecenoyl-CoA (pH 6.8, 25°C, mutant enzyme M161V) [Parikh 2000]; 14.35 s-1 for NADH (pH 6.8, 25°C, mutant enzyme A124V) [Parikh 2000]; 14.35 s-1 for trans-2-dodecenoyl-CoA (pH 6.8, 25°C, mutant enzyme A124V) [Parikh 2000]
kcat/KM in Mycolicibacterium smegmatis: 198.3 mM-1 s-1 for trans-2-dodecenoyl-CoA (pH 6.8, 25°C, mutant enzyme A124V) [Parikh 2000]; 1166.7 mM-1 s-1 for trans-2-hexadecenoyl-CoA (pH 6.8, 25°C, mutant enzyme M161V) [Parikh 2000]
Variants in Mycolicibacterium smegmatis: A124V (mutantion results in resistance of Mycobacterium smegmatis to triclosan and significantly reduced affinity of the enzyme for triclosan) [Parikh 2000]; M161V (mutantion results in resistance of Mycobacterium smegmatis to triclosan and significantly reduced affinity of the enzyme for triclosan) [Parikh 2000]
pH optimum in Mycolicibacterium smegmatis: 6.8 (assay at) [Parikh 2000]
Temperature optimum in Mycolicibacterium smegmatis: 25 °C (assay at) [Parikh 2000]
Names used in Mycolicibacterium smegmatis: InhA [Parikh 2000]

Protein in uncultured bacterium: A0A1C9HA64 [Kim 2020]; A0A1C9H9U9 [Khan 2019]
Substrates and products in uncultured bacterium: crotonoyl-CoA + NADH + H+ -> butanoyl-CoA + NAD+ [Kim 2020, Khan 2019]
Cofactors in uncultured bacterium: NADH [Kim 2020]
Inhibitors (-) in uncultured bacterium: triclosan (triclosan may occupy the active site of FabI2 and form stable interactions with active catalytic residues. Mild resistance (20 microg/ml minimum inhibitory concentration) of FabI2 to triclosan is confined to the relatively less bulky side chain of A128. Substitution of A128 in FabI2 with valine elevates triclosan resistance) [Khan 2019]
KM in uncultured bacterium: 0.043 mM for NADH (pH 5.5, 30°C) [Kim 2020]; 1.26 mM for crotonoyl-CoA (pH 5.5, 30°C) [Kim 2020]; 0.0138 mM for crotonoyl-CoA (pH 7, 25°C) [Khan 2019]; 0.0182 mM for NADH (pH 7, 25°C) [Khan 2019]
kcat in uncultured bacterium: 38 s-1 for NADH (pH 5.5, 30°C) [Kim 2020]; 100 s-1 for crotonoyl-CoA (pH 5.5, 30°C) [Kim 2020]
Function in uncultured bacterium: metabolism (FabI2 possesses a YX7K type catalytic domain) [Khan 2019]
Variants in uncultured bacterium: K266A (strain carrying the mutation is not viable at nonpermissive temperature. 1% of wild-type activity) [Kim 2020]; Y260F (strain carrying the mutation is not viable at nonpermissive temperature. 5.7% of wild-type activity) [Kim 2020]; A128V (mutation elevates triclosan resistance) [Khan 2019]
Crystal structure in uncultured bacterium: homology modeling of structure [Khan 2019]
Names used in uncultured bacterium: FabMG [Kim 2020]; FabI2 [Khan 2019]; OsmC [Khan 2019]

References:
[Shimakata 1982b] Shimakata, T.; Stumpf, P.K. The procaryotic nature of the fatty acid synthetase of developing Carthamus tinctorius L. (Safflower) seeds (1982), Arch. Biochem. Biophys., 217, 144-154.
[Heath 2000] Heath, R.J.; Su, N.; Murphy, C.K.; Rock, C.O. The enoyl-[acyl-carrier-protein] reductases FabI and FabL from Bacillus subtilis (2000), J. Biol. Chem., 275, 40128-40133.
[Lee 2002b] Lee, I.H.; Kim, E.J.; Cho, Y.H.; Lee, J.K. Characterization of a novel enoyl-acyl carrier protein reductase of diazaborine-resistant Rhodobacter sphaeroides mutant (2002), Biochem. Biophys. Res. Commun., 299, 621-627.
[Hoang 1999] Hoang, T.T.; Schweizer, H.P. Characterization of Pseudomonas aeruginosa enoyl-acyl carrier protein reductase (FabI): a target for the antimicrobial triclosan and its role in acylated homoserine lactone synthesis (1999), J. Bacteriol., 181, 5489-5497.
[Kim 2007] Kim, K.H.; Park, J.K.; Ha, B.H.; Moon, J.H.; Kim, E.E. Crystallization and preliminary X-ray crystallographic analysis of enoyl-ACP reductase III (FabL) from Bacillus subtilis (2007), Acta Crystallogr. Sect. F, 63, 246-248.
[Cai 2007] Cai, X.; Lorraine Fuller, A.; McDougald, L.R.; Tan, X.; Cai, J.; Wang, F.; Sacchettini, J.C.; Zhu, G. Biochemical characterization of enoyl reductase involved in Type II fatty acid synthesis in the intestinal coccidium Eimeria tenella (Phylum Apicomplexa) (2007), FEMS Microbiol. Lett., 272, 238-244.
[Lu 2007] Lu, J.Z.; Muench, S.P.; Allary, M.; Campbell, S.; Roberts, C.W.; Mui, E.; McLeod, R.L.; Rice, D.W.; Prigge, S.T. Type I and type II fatty acid biosynthesis in Eimeria tenella: enoyl reductase activity and structure (2007), Parasitology, 134, 1949-1962.
[Zhu 2010] Zhu, L.; Lin, J.; Ma, J.; Cronan, J.; Wang, H. Triclosan resistance of Pseudomonas aeruginosa PAO1 is due to FabV, a triclosan-resistant enoyl-acyl carrier protein reductase (2010), Antimicrob. Agents Chemother., 54, 689-698.
[Liu 2011] Liu, N.; Cummings, J.E.; England, K.; Slayden, R.A.; Tonge, P.J. Mechanism and inhibition of the FabI enoyl-ACP reductase from Burkholderia pseudomallei (2011), J. Antimicrob. Chemother., 66, 564-573.
[Kim 2011] Kim, K.H.; Ha, B.H.; Kim, S.J.; Hong, S.K.; Hwang, K.Y.; Kim, E.E. Crystal structures of enoyl-ACP reductases I (FabI) and III (FabL) from B. subtilis (2011), J. Mol. Biol., 406, 403-415.
[Li 2011] Li, H.; Zhang, X.; Bi, L.; He, J.; Jiang, T. Determination of the crystal structure and active residues of FabV, the enoyl-ACP reductase from Xanthomonas oryzae (2011), PLoS ONE, 6, e26743.
[Mehboob 2015] Mehboob, S.; Song, J.; Hevener, K.E.; Su, P.C.; Boci, T.; Brubaker, L.; Truong, L.; Mistry, T.; Deng, J.; Cook, J.L.; Santarsiero, B.D.; Ghosh, A.K.; Johnson, M.E. Structural and biological evaluation of a novel series of benzimidazole inhibitors of Francisella tularensis enoyl-ACP reductase (FabI) (2015), Bioorg. Med. Chem. Lett., 25, 1292-1296.
[Lee 2015] Lee, J.; Park, A.; Chi, Y.; Jeong, A. Crystal structures of Pseudomonas aeruginosa enoyl-ACP reductase (FabI) in the presence and absence of NAD+ and triclosan (2015), Bull. Korean Chem. Soc., 36, 322-326.
[Huang 2016] Huang, Y.H.; Lin, J.S.; Ma, J.C.; Wang, H.H. Functional characterization of triclosan-resistant enoyl-acyl-carrier protein reductase (FabV) in Pseudomonas aeruginosa (2016), Front. Microbiol., 7, 1903.
[Demissie 2016] Demissie, R.D.; Kabre, P.; Tuntland, M.L.; Fung, L.W. An efficient and economical assay to screen for triclosan binding to FabI (2016), J. Biomol. Screen., 21, 391-398 .
[Parikh 2000] Parikh, S.; Xiao, G.; Tonge, P. Inhibition of InhA, the enoyl reductase from Mycobacterium tuberculosis, by triclosan and isoniazid (2000), Biochemistry, 39, 7645-7650 .
[Kim 2020] Kim, S.H.; Khan, R.; Choi, K.; Lee, S.W.; Rhee, S. A triclosan-resistance protein from the soil metagenome is a novel enoyl-acyl carrier protein reductase Structure-guided functional analysis (2020), FEBS J., 287, 4710-4728 .
[Khan 2019] Khan, R.; Zeb, A.; Choi, K.; Lee, G.; Lee, K.; Lee, S. Biochemical and structural insights concerning triclosan resistance in a novel YX7K type enoyl-acyl carrier protein reductase from soil metagenome (2019), Sci. Rep., 9, 15401 .
[Pflegr 2021] Pflegr, V.; Horvath, L.; Stolariova, J.; Pal, A.; Kordulakova, J.; Bosze, S.; Vinsova, J.; Kratky, M. Design and synthesis of 2-(2-isonicotinoylhydrazineylidene)propanamides as InhA inhibitors with high antitubercular activity (2021), Eur. J. Med. Chem., 223, 113668 .